A compound

Properties
  Formula: C15H21NO10S2
  Exact mass: 439.0607
  Mol weight: 439.46

Name of this compound: Glucolimnanthin
KEGG compound C08414

Cross-references
  CAS: 111810-95-8
  PubChem: 10610
  KNApSAcK: C00001475
  NIKKAJI: J1.494.942I
